ligand
Organism: Homo sapiens
Source: Kirouac2010, functional category of intercellular communication

Members (172):
ADAM11, ADIPOQ, AGRP, ANGPTL1, ANGPTL2, ANGPTL3, ANGPTL4, ANGPTL5, ANGPTL6, ANP32B, AREG, ASRGL1, BDNF, BMP1, BMP10, BMP15, BMP2, BMP3, BMP4, BMP5, BMP6, BMP7, BMP8A, BMP8B, BTC, CCL1, CCL11, CCL13, CCL14, CCL15, CCL16, CCL17, CCL19, CCL2, CCL20, CCL21, CCL22, CCL23, CCL24, CCL25, CCL26, CCL27, CCL28, CCL3, CCL4, CCL5, CCL7, CCL8, CD70, CSF2
CSF3, CTF1, CX3CL1, CXCL1, CXCL10, CXCL11, CXCL12, CXCL13, CXCL2, CXCL3, CXCL5, CXCL6, CXCL8, CXCL9, DHH, DLL1, EDN1, EDN2, EDN3, EGF, EPO, FASLG, FGF1, FGF10, FGF11, FGF12, FGF13, FGF14, FGF17, FGF18, FGF19, FGF2, FGF4, FGF6, FGF7, FGF8, FGF9, FLT3LG, GDNF, HCRT, IGF1, IHH, IL10, IL11, IL13, IL15, IL16, IL17A, IL17B, IL17C
IL18, IL19, IL1A, IL1B, IL2, IL3, IL4, IL5, IL6, IL7, IL9, INHA, INHBA, INHBB, JAG1, JAG2, KIT, KITLG, LEP, LIF, LTA, MIF, MST1, NAT10, NGF, NOTCH1, NTF3, NTF4, OSM, PDGFA, PDGFB, PDLIM3, PPBP, SHH, TAC1, TGFA, TGFB1, TGFB2, TGFB3, THPO, TNF, TNFSF10, TNFSF11, TNFSF13, TNFSF13B, TNFSF14, TNFSF15, TNFSF18, TNFSF4, TNFSF8
TSLP, VCAM1, VEGFA, VEGFB, VEGFC, WNT1, WNT10A, WNT11, WNT16, WNT2, WNT3, WNT4, WNT5A, WNT5B, WNT6, WNT7A, WNT8A, WNT8B, WNT9A, WNT9B, XCL1, XCL2